Wnt/Beta-catenin signaling in kidney injury and repair: a double-edged sword
Wnt/β-catenin signaling in kidney injury and repair: a double-edged sword. Dong Zhou, et al. Lab Invest. 2016 Feb;96(2):156-167. PMC4731262, F1

Wnt expression, modification and secretion. In Wnt producing cells, Wnt proteins are lipid modified in the lumen of endoplasmic reticulum (ER) by Porcupine and then transported to the Golgi, where they encounter Wntless (Wls). Supported by Wls, Wnt ligands are directly delivered to the plasma membrane through Trans-Golgi network (TGN). Wls is then taken up by the clathrin-mediated endocytosis and the retromer complex routes Wls back to the Golgi from the plasma membrane. (B) The principle of Wnt signaling. Once released from the producing cells, Wnt initiates signal by interacting with the Frizzled receptor and co-receptors LRP5/6 at the plasma membrane of target cells and activates Dsh. At Dsh level, Wnt signaling is branched into canonical and non-canonical pathways. Activation of the canonical Wnt signaling leads to β-catenin stabilization, accumulation and nuclear translocation, which enables β-catenin to influence the expression of downstream target genes. Non-canonical Wnt signaling invokes several β-catenin independent pathways via the activation of the Frizzled receptor. In Wnt/planar cell polarity (PCP) pathway, Dsh transfers signal to the small GTP-binding proteins Rho and Rac. In Wnt/Ca2+pathway, the Frizzled receptor also interfaces with a trimeric G-protein and results in the release of calcium from ER. When concentration of calcium rises, protein kinase C (PKC) and calcineurin will be activated. Calcineurin induces the nuclear factor of activated T-cells (NFAT), which regulates cell fate and migration.

Text mining of the figure suggests these Homo sapiens genes: LRP6, LRP5, DAAM1, GSK3B, APC, RHO, CTNNB1, CDC42
